Curated chemical-gene interactions, Comparative Toxicogenomics Database
Organism: Rattus norvegicus

The compound results in decreased expression of mRNA:
- Apoa1, Apoa2 (PMID 7556148)

Compound: Menhaden oil (MeSH C033266)
